RHEA:59516: acetylsalicylate + L-lysyl-[protein] = N(6)-acetyl-L-lysyl-[protein] + salicylate + H(+)

Left side:
- acetylsalicylate: CHEBI:13719; formula C9H7O4, charge -1; SMILES CC(=O)Oc1ccccc1C(=O)[O-]
- L-lysyl-[protein]: GENERIC:9752; reactive part L-lysine residue (CHEBI:29969)
Right side:
- N(6)-acetyl-L-lysyl-[protein]: GENERIC:10731; reactive part N(6)-acetyl-L-lysine residue (CHEBI:61930)
- salicylate: CHEBI:30762; formula C7H5O3, charge -1; SMILES O=C([O-])c1ccccc1O
- H(+) [hydron]: CHEBI:15378; formula H, charge 1; SMILES [H+]
Reaction SMILES (left to right): CC(=O)OC1=C(C(=O)[O-])C=CC=C1.*N[C@@H](CCCC[NH3+])C(*)=O>>*N[C@@H](CCCCNC(C)=O)C(*)=O.O=C([O-])C1=C(O)C=CC=C1.[H+]
Status: approved, chemically balanced.
Comment: This reaction can occur spontaneously.

Literature: PMID:26596838, PMID:27356773, PMID:27913581
